Equation: 6-oxocyclohex-1-ene-1-carbonyl-CoA + 2 H2O = 3-hydroxy-6-carboxyhexanoyl-CoA + H(+)
Participants:
- 6-oxocyclohex-1-ene-1-carbonyl-CoA [6-oxocyclohex-1-ene-1-carbonyl-CoA(4−)]: CHEBI:76526; formula C28H38N7O18P3S, charge -4; SMILES CC(C)(COP(=O)([O-])OP(=O)([O-])OC[C@H]1O[C@@H](n2cnc3c(N)ncnc32)[C@H](O)[C@@H]1OP(=O)([O-])[O-])[C@@H](O)C(=O)NCCC(=O)NCCSC(=O)C1=CCCCC1=O
- 2 x H2O [water]: CHEBI:15377; formula H2O, charge 0; SMILES O
- 3-hydroxy-6-carboxyhexanoyl-CoA [3-hydroxypimeloyl-CoA(5−)]: CHEBI:57343; formula C28H41N7O20P3S, charge -5; SMILES CC(C)(COP(=O)([O-])OP(=O)([O-])OC[C@H]1O[C@@H](n2cnc3c(N)ncnc32)[C@H](O)[C@@H]1OP(=O)([O-])[O-])[C@@H](O)C(=O)NCCC(=O)NCCSC(=O)CC(O)CCCC(=O)[O-]
- H(+) [hydron]: CHEBI:15378; formula H, charge 1; SMILES [H+]
Reaction SMILES (left to right): CC(C)(COP(=O)([O-])OP(=O)([O-])OC[C@H]1O[C@@H](N2C=NC3=C2N=CN=C3N)[C@H](O)[C@@H]1OP(=O)([O-])[O-])[C@@H](O)C(=O)NCCC(=O)NCCSC(=O)C1=CCCCC1=O.[H]O[H].[H]O[H]>>CC(C)(COP(=O)([O-])OP(=O)([O-])OC[C@H]1O[C@@H](N2C=NC3=C2N=CN=C3N)[C@H](O)[C@@H]1OP(=O)([O-])[O-])[C@@H](O)C(=O)NCCC(=O)NCCSC(=O)CC(O)CCCC(=O)[O-].[H+]
Status: approved, chemically balanced.

Enzymes curated in Swiss-Prot (3 proteins, 3 organisms):
- Geobacter metallireducens (strain ATCC 53774 / DSM 7210 / GS-15): bamA (Q39TV7; experimental; PMID:18312395)
- Syntrophus aciditrophicus (strain SB): bamA (Q2LXU2; experimental; PMID:18312395)
- Thauera aromatica: oah (O87872; experimental; PMID:10406950)

Literature: PMID:18312395, PMID:10406950

Enzyme classification: EC 3.7.1.21, 6-oxocyclohex-1-ene-1-carbonyl-CoA hydratase
Gene Ontology function: GO:0018807 6-hydroxycyclohex-1-ene-1-carboxyl-CoA hydratase activity
Cross-references: MetaCyc OAHTHAUERA-RXN; KEGG R05594
Comment: Multi-step reaction: RHEA:40063 and RHEA:40067
Rhea entry RHEA:39651.
